Reaction: malonyl-CoA:anthranilate N-malonyltransferase
KEGG reaction R00989

[Equation]
Malonyl-CoA + Anthranilate <=> CoA + N-Malonylanthranilate

[Compounds]
CoA (C00010, C21H36N7O16P3S)
Malonyl-CoA (C00083, C24H38N7O19P3S)
Anthranilate (C00108, C7H7NO2)
N-Malonylanthranilate (C03147, C10H9NO5)

[Substrate-product pairs]
CoA / Malonyl-CoA (RC00004)
Anthranilate / N-Malonylanthranilate (RC00416)

[Enzymes]
anthranilate N-malonyltransferase (EC 2.3.1.113)

[Cross-references]
RHEA: 17560
